Caption: The three major metabolisms of CRC, their specific metabolic pathways and downstream products have effects on the various immune components of TME and consequently influence the progression of CRC. TME tumor microenvironment, CRC colorectal cancer
Paper: The effects of metabolism on the immune microenvironment in colorectal cancer. Xingzhao Chen, et al. Cell Death Discov. 2024;10(NA). PMC10920911, F1
Pathway figure: Three metabolisms on the TME of CRC
